Curated chemical-gene interactions, Comparative Toxicogenomics Database
Organism: Rattus norvegicus

Interactions in context:
- oltipraz inhibits the reaction [the compound inhibits the reaction [Glucose results in increased expression of ACE mRNA]] (PMID 29211853)
- the compound inhibits the reaction [Glucose results in increased expression of ACE mRNA] (PMID 29211853)
- oltipraz inhibits the reaction [the compound inhibits the reaction [Glucose results in decreased expression of ACE2 mRNA]] (PMID 29211853)
- the compound inhibits the reaction [Glucose results in decreased expression of ACE2 mRNA] (PMID 29211853)
- oltipraz inhibits the reaction [the compound inhibits the reaction [Glucose results in increased expression of AGT mRNA]] (PMID 29211853)
- the compound inhibits the reaction [Glucose results in increased expression of AGT mRNA] (PMID 29211853)
- the compound inhibits the reaction [[Oxygen deficiency co-treated with Glucose deficiency] results in increased expression of BAX protein] (PMID 31935362)
- the compound inhibits the reaction [[Oxygen deficiency co-treated with Glucose deficiency] results in decreased expression of BCL2 protein] (PMID 31935362)
- 2-(4-morpholinyl)-8-phenyl-4H-1-benzopyran-4-one inhibits the reaction [the compound inhibits the reaction [[Oxygen deficiency co-treated with Glucose deficiency] results in increased activity of CASP3 protein]] (PMID 31935362)
- the compound inhibits the reaction [[Oxygen deficiency co-treated with Glucose deficiency] results in increased activity of CASP3 protein] (PMID 31935362)
- the compound inhibits the reaction [[Oxygen deficiency co-treated with Glucose deficiency] results in increased expression of IL1B protein] (PMID 31935362)
- the compound inhibits the reaction [[Oxygen deficiency co-treated with Glucose deficiency] results in increased expression of IL6 protein] (PMID 31935362)
- oltipraz inhibits the reaction [the compound inhibits the reaction [Glucose results in decreased expression of MAS1 mRNA]] (PMID 29211853)
- the compound inhibits the reaction [Glucose results in decreased expression of MAS1 mRNA] (PMID 29211853)
- oltipraz inhibits the reaction [the compound inhibits the reaction [Glucose results in increased expression of NFE2L2 protein]] (PMID 29211853)
- the compound inhibits the reaction [Glucose results in increased expression of NFE2L2 protein] (PMID 29211853)
- 2-(4-morpholinyl)-8-phenyl-4H-1-benzopyran-4-one inhibits the reaction [the compound inhibits the reaction [[Oxygen deficiency co-treated with Glucose deficiency] results in increased expression of TNF protein]] (PMID 31935362)
- the compound inhibits the reaction [[Oxygen deficiency co-treated with Glucose deficiency] results in increased expression of TNF protein] (PMID 31935362)

Effects on cell and tissue processes:
- 2-(4-morpholinyl)-8-phenyl-4H-1-benzopyran-4-one inhibits the reaction [the compound inhibits the reaction [[Oxygen deficiency co-treated with Glucose deficiency] results in decreased activation of protein kinase B activity]], in Hippocampus, Neurons, Cells, Cultured (PMID 31935362)
- the compound inhibits the reaction [[Oxygen deficiency co-treated with Glucose deficiency] results in decreased activation of protein kinase B activity], in Hippocampus, Neurons, Cells, Cultured (PMID 31935362)
- 2-(4-morpholinyl)-8-phenyl-4H-1-benzopyran-4-one inhibits the reaction [the compound inhibits the reaction [[Oxygen deficiency co-treated with Glucose deficiency] results in increased negative regulation of cell population proliferation]], in Hippocampus, Neurons, Cells, Cultured (PMID 31935362)
- the compound inhibits the reaction [[Oxygen deficiency co-treated with Glucose deficiency] results in increased negative regulation of cell population proliferation], in Hippocampus, Neurons, Cells, Cultured (PMID 31935362)
- the compound inhibits the reaction [[Oxygen deficiency co-treated with Glucose deficiency] results in increased negative regulation of glutathione peroxidase activity], in Hippocampus, Neurons, Cells, Cultured (PMID 31935362)
- 2-(4-morpholinyl)-8-phenyl-4H-1-benzopyran-4-one inhibits the reaction [the compound inhibits the reaction [[Oxygen deficiency co-treated with Glucose deficiency] results in increased negative regulation of phosphatidylinositol 3-kinase activity]], in Hippocampus, Neurons, Cells, Cultured (PMID 31935362)
- the compound inhibits the reaction [[Oxygen deficiency co-treated with Glucose deficiency] results in increased negative regulation of phosphatidylinositol 3-kinase activity], in Hippocampus, Neurons, Cells, Cultured (PMID 31935362)
- the compound inhibits the reaction [[Oxygen deficiency co-treated with Glucose deficiency] results in increased negative regulation of superoxide dismutase activity], in Hippocampus, Neurons, Cells, Cultured (PMID 31935362)
- 2-(4-morpholinyl)-8-phenyl-4H-1-benzopyran-4-one inhibits the reaction [the compound inhibits the reaction [[Oxygen deficiency co-treated with Glucose deficiency] results in increased positive regulation of reactive oxygen species biosynthetic process]], in Hippocampus, Neurons, Cells, Cultured (PMID 31935362)
- the compound inhibits the reaction [[Oxygen deficiency co-treated with Glucose deficiency] results in increased positive regulation of reactive oxygen species biosynthetic process], in Hippocampus, Neurons, Cells, Cultured (PMID 31935362)
- the compound inhibits the reaction [[Glucose affects reactive oxygen species metabolic process] which results in increased abundance of Reactive Oxygen Species], in Kidney Tubules, Proximal, Cell Line, Transformed (PMID 29211853)

Compound: trigonelline (MeSH C009560)
